cyclin D1*/CDK4/CDKN1B (CDK4:cyclin D1*:p27Kip1*)
Signalling relations curated in SPIKE. Organism: Homo sapiens.
Generated from Curie s751. Matched to complex s725 CDK4_Thr172_pho:cyclin D1*:p27Kip1*. Matched to complex s725 CDK4_Thr172_pho:cyclin D1*:p27Kip1*

Complex with members: CDKN1B, CCND1, CDK4
Upstream: CAK activates (+) cyclin D1*/CDK4/CDKN1B, acting on CDKN1B. CDK activity stimulated by its CAK-complex phosphorylation. PMID: 12459251 PMID: 12814430 (ref REACTOME) PMID: 16782892 Generated from Curie catalysis re175_c_s749 and reaction (re175) [Bockstaele 2006, PMID 16782892] [Calzone 2008, PMID 18319725]
Downstream: cyclin D1*/CDK4/CDKN1B activates (+) p130*/E2F4/DP2*/_br_Sin3B/HDAC1/SUV39H1. PMID: 12006580 Generated from Curie catalysis re289_c_s725 and reaction (re289) [Calzone 2008, PMID 18319725]
Downstream: cyclin D1*/CDK4/CDKN1B activates (+) p107*/E2F4/DP2*. PMID: 12006580 Generated from Curie catalysis re92_c_s725 and reaction (re92) [Calzone 2008, PMID 18319725]